ATG10: pathway-derived functional interactions
Reactome functional interaction network. Organism: Homo sapiens.

ATG10 is functionally linked, without direction, to [same complex, shared input] ATG12, ATG5, ATG7.